Organism: Staphylococcus aureus subsp. aureus USA300_TCH1516
Source: Abasy Atlas

Targets (2):
- USA300HOU_2342, hemin ABC transporter ATP-binding protein
- USA300HOU_2343, hemin ABC transporter membrane protein

Regulon: hssR regulon
Regulator gene: USA300HOU_2344
